yoc (ZFIN:ZDB-GENE-070117-2475)
GO-CAM causal activity model. Organism: Danio rerio.

Annotated activities:
- ZDB-GENE-070117-2475 acts causally upstream of or within pteridine biosynthetic process [mutant phenotype: PMID 9007257]
- ZDB-GENE-070117-2475 acts causally upstream of or within developmental pigmentation [mutant phenotype: PMID 9007256]